Pathway figure: Nectin-4 signaling in normal and malignant cells
Paper: Emerging evidence of targeting non-oncogenic drivers for gastric cancer: Claudin18.2 and beyond. Kazumasa Yamamoto, et al. Ther Adv Med Oncol. 2025;17(NA). PMC12174687, F3
Candidate Homo sapiens genes, from OCR of the figure and alias matching: AKT1, CDH2, CXCL12, CXCR4, TIGIT

Caption: Nectin-4 signaling in normal and malignant cells. (a) In normal cells, Nectin-4 is localized at adherens junctions, where it interacts with afadin and F-actin to maintain cell–cell adhesion. This interaction is crucial for maintaining epithelial integrity. (b) In malignant cells, Nectin-4 undergoes ectodomain shedding, triggered by hypoxia-induced activation of ADAM-17. The released soluble Nectin-4 ectodomain interacts with CXCR4 on lymphatic endothelial cells or integrin β on vascular endothelial cells, promoting tumor progression. Specifically, CXCL12/CXCR4 signaling activates the AKT1 pathway in lymphatic endothelial cells, driving cell growth and migration. In vascular endothelial cells, Nectin-4 ectodomain binding initiates the Src/PI3K/AKT/eNOS pathway, enhancing NO production and angiogenesis. Furthermore, in cancer cells, hypoxia and the activation of ADAM-17 contribute to enhanced base excision repair and tumor cell survival, highlighting Nectin-4’s multifaceted role in oncogenesis and metastasis. Nectin-4, expressed in cancer cells, binds to TIGIT, which is primarily expressed in T cells and NK cells. Upon binding, this interaction triggers inhibitory signals through the ITT-like and ITIM (immunoreceptor tyrosine-based inhibitory motif) domains in the cytoplasmic region of TIGIT. These inhibitory signals suppress T cell and NK cell activation, thereby facilitating immune evasion by cancer cells.Source: Created with BioRender.com.ADAM-17, a disintegrin and metalloprotease-17; AKT, protein kinase B; CXCL12, C-X-C motif chemokine ligand 12; CXCR4, C-X-C chemokine receptor type 4; eNOS, endothelial nitric oxide synthase; F-actin, filamentous actin; iNOS, inducible nitric oxide synthase; ITT, immunoglobulin tyrosine tail; LYVE-1, lymphatic vessel endothelial hyaluronan receptor 1; NO, nitric oxide; PI3K, phosphoinositide 3-kinase; Src, proto-oncogene tyrosine-protein kinase Src; VEGF-C, vascular endothelial growth factor C
